hydrazine
organism not stated, Comparative Toxicogenomics Database, MeSH C029424

Hydrazine analog results in decreased activity of protein:
- KDM1A (PMID 20148560)

Effects on cell and tissue processes:
- hydrazine results in increased hyaluronan metabolic process (PMID 25053413)
- [hydrazine results in increased hyaluronan metabolic process] which results in decreased acetylation of Hyaluronic Acid (PMID 25053413)
